Ankrah2021 - Genome scale metabolic model of Drosophila gut microbe Acetobacter pomorum (BioModels MODEL2002040003): Alternate Carbon Metabolism
Organism: Acetobacter pomorum
4 reactions and 4 genes.

- D-Ribulose 5-phosphate <-> D-Arabinose 5-phosphate in the cytoplasm. Arabinose-5-phosphate isomerase (EC 5.3.1.13), encoded by ApDm4_2634.
- 2-Methylcitrate -> cis-2-Methylaconitate + H2O in the cytoplasm. 2-methylcitrate dehydratase (EC 4.2.1.79), encoded by ApDm4_1542.
- D-Galactarate -> 5-Dehydro-4-deoxy-D-glucarate + H2O in the cytoplasm. Galactarate dehydratase (EC 4.2.1.42), encoded by ApDm4_1986.
- gamma-glutamyl-gamma-butyraldehyde + H2O + NADP+ <-> gamma-glutamyl-gamma aminobutyric acid + 2 H+ + NADPH in the cytoplasm. Gamma-glutamyl-gamma aminobutyric acid dehydrogenase (EC 1.2.1.-), encoded by ApDm4_1858.

Genes: ApDm4_2634, ApDm4_1542, ApDm4_1986, ApDm4_1858